Pentose phosphate pathway in Paraburkholderia phymatum (strain DSM 17167 / CIP 108236 / LMG 21445 / STM815) (Burkholderia phymatum)

Class: Carbohydrate degradation

Sub-pathway: D-ribose 5-phosphate from D-ribulose 5-phosphate (non-oxidative stage)
Step 1 of 1: Ribose-5-phosphate isomerase A, gene rpiA (Bphy_1693), UniProt B2JKP8, EC 5.3.1.6
  aldehydo-D-ribose 5-phosphate = D-ribulose 5-phosphate [RHEA:14657]
  Function: Catalyzes the reversible conversion of ribose-5-phosphate to ribulose 5-phosphate.
  Evidence for the pathway: by sequence model

Sub-pathway: D-glyceraldehyde 3-phosphate and beta-D-fructose 6-phosphate from D-ribose 5-phosphate and D-xylulose 5-phosphate (non-oxidative stage)
Step 2 of 3: Transaldolase, gene tal (Bphy_2104), UniProt B2JE74, EC 2.2.1.2
  D-sedoheptulose 7-phosphate + D-glyceraldehyde 3-phosphate = D-erythrose 4-phosphate + beta-D-fructose 6-phosphate [RHEA:17053]
  Location: Cytoplasm
  Function: Transaldolase involved in the non-oxidative phase in the pentose phosphate pathway. Catalyzes the reversible conversion of sedoheptulose-7-phosphate and D-glyceraldehyde 3-phosphate into erythrose-4-phosphate and beta-D-fructose 6-phosphate. Transaldolase is important for the balance of metabolites in the pentose-phosphate pathway.
  Evidence for the pathway: by sequence model
